Organism: Homo sapiens

Regulation collected from pathway and interaction resources:
[this gene product] ([this gene product]) acts on [this gene product] [CellChatDB; PMID 32694982, 35253643]

Intercellular roles and location: adhesion, cell adhesion, cell surface, cell surface ligand, intracellular, plasma membrane, plasma membrane transmembrane, receptor, transmembrane, transmembrane predicted

Target: PCDHB2
Identifier: Q9Y5E7
Protein name: Protocadherin beta-2